protopine 6-monooxygenase
KEGG ortholog K21693
Symbol: CYP82N2_3
EC: 1.14.14.98

Reactions catalysed:
- Protopine + [Reduced NADPH---hemoprotein reductase] + Oxygen <=> 6-Hydroxyprotopine + [Oxidized NADPH---hemoprotein reductase] + H2O (R04699)

Pathways:
- Isoquinoline alkaloid biosynthesis (map00950)
- Metabolic pathways (map01100)
- Biosynthesis of secondary metabolites (map01110)

Modules:
- Sanguinarine biosynthesis, (S)-reticuline => sanguinarine (M00945)

Functional classification:
- KEGG Orthology (KO) > Brite Hierarchies > Protein families: metabolism > Cytochrome P450
- Enzymes > 1. Oxidoreductases > 1.14  Acting on paired donors, with incorporation or reduction of molecular oxygen > 1.14.14  With reduced flavin or flavoprotein as one donor, and incorporation of one atom of oxygen into the other donor > 1.14.14.98  protopine 6-monooxygenase
- Cytochrome P450 > Cytochrome P450, plant type > CYP82 family

Cross-references:
- GO: 0047087

References:
- Takemura T et al. Molecular cloning and characterization of a cytochrome P450 in sanguinarine biosynthesis from Eschscholzia californica cells. Phytochemistry 91:100-8 (2013) PMID:22421633 [CYP82N2]
- Beaudoin GA and Facchini PJ. Isolation and characterization of a cDNA encoding (S)-cis-N-methylstylopine 14-hydroxylase from opium poppy, a key enzyme in sanguinarine biosynthesis. Biochem Biophys Res Commun 431:597-603 (2013) PMID:23313486 [CYP82N3]
